Transcription factor: Tcf21 (transcription factor 21)
Species: Mus musculus
Database: TRRUST v2
Content: regulatory links found by sentence-based text mining and checked by hand

Repressed targets (4):
- Akr1b8 (aldo-keto reductase family 1, member B8): PMID 15919722
- Cdkn1a (cyclin dependent kinase inhibitor 1A): PMID 12493738
- Nr5a1 (nuclear receptor subfamily 5, group A, member 1): PMID 11287187, 23313103
- Sf1 (splicing factor 1): PMID 23313103

Targets, direction not stated (2):
- Ar (androgen receptor): PMID 15919722
- Rhox5 (reproductive homeobox 5): PMID 15919722
